Organism: Homo sapiens

Regulation collected from pathway and interaction resources:
1. CFL1 (Cofilin-1) activates [this gene product] [BioGRID, HINT, HPRD, SPIKE, Wang; PMID 21723825, 10366597, 11707283, 16713569]
2. GSN (Gelsolin) activates [this gene product] [BioGRID, HINT, HPRD, Lit-BM-17, SPIKE, Wang; PMID 10583954, 8395021, 10854330, 15329672]
3. TTN (Titin) acts on [this gene product] [HPRD, PhosphoPoint; PMID 11701614, 15507486, 9251807]
4. EGFR (Epidermal growth factor receptor) acts on [this gene product] [HPRD, PhosphoPoint; PMID 1383230, 1808202]
5. ABL1 (Tyrosine-protein kinase ABL1) acts on [this gene product] [HPRD, PhosphoPoint; PMID 11309382]
6. GLRX (Glutaredoxin-1) activates [this gene product] [SPIKE; PMID 12556467]
7. MYLK (Myosin light chain kinase, smooth muscle) acts on [this gene product] [HPRD, PhosphoPoint; PMID 11481347]
8. PAK1 (Serine/threonine-protein kinase PAK 1) acts on [this gene product] [HPRD, PhosphoPoint; PMID 9298982]
9. PRKCA (Protein kinase C alpha type) acts on [this gene product] [HPRD, PhosphoPoint; PMID 10628374]
10. PRKCD (Protein kinase C delta type) acts on [this gene product] [HPRD, PhosphoPoint; PMID 11415434]
11. PRKCE (Protein kinase C epsilon type) acts on [this gene product] [HPRD, PhosphoPoint; PMID 8567732]
12. TNNI3K (Serine/threonine-protein kinase TNNI3K) acts on [this gene product] [HPRD, PhosphoPoint, SPIKE; PMID 12721663]
13. Signalling regulators without a cited paper, each activates [this gene product]: CASP3, DIAPH1, FLT1, FLT4, FOS, JUN, KDR, NFATC1, PECAM1, VEGFA [Wang]
14. Signalling regulators without a cited paper, each inhibits [this gene product]: CAST [Wang]
15. SRF (Serum response factor) induces transcription of [this gene product] [DoRothEA-A, NTNU.Curated, ORegAnno, PAZAR, TRRUST, DoRothEA confidence A; PMID 12760745, 15623502, 15933209, 8423791, 9571041]
16. SP1 (Transcription factor Sp1) induces transcription of [this gene product] [DoRothEA-A, ORegAnno, PAZAR, DoRothEA confidence A; PMID 12760745, 15933209, 9571041]
17. AR (Androgen receptor) induces transcription of [this gene product] [HTRIdb, TRRUST, DoRothEA confidence D; PMID 15623502, 20610535]
18. FOS (Protein c-Fos) induces transcription of [this gene product] [DoRothEA-A, ORegAnno, PAZAR, TRRUST, DoRothEA confidence A; PMID 1460048]
19. FOXP3 (Forkhead box protein P3) regulates transcription of [this gene product] [HTRIdb; PMID 20554955]
20. JUN (Transcription factor Jun) induces transcription of [this gene product] [DoRothEA-A, ORegAnno, PAZAR, TRRUST, DoRothEA confidence A; PMID 1460048]
21. SMAD3 (SMAD family member 3) induces transcription of [this gene product] [ExTRI, NTNU.Curated; PMID 12702545]
22. TEAD4 (Transcriptional enhancer factor TEF-3) induces transcription of [this gene product] [NTNU.Curated; PMID 9670917]
23. TEF (Thyrotroph embryonic factor) induces transcription of [this gene product] [ORegAnno, PAZAR, DoRothEA confidence D; PMID 15933209]
24. YY1 (Transcriptional repressor protein YY1) induces transcription of [this gene product] [NTNU.Curated; PMID 8423791]
25. ZIC3 (Zinc finger protein ZIC 3) induces transcription of [this gene product] [NTNU.Curated; PMID 17468179]
26. Transcription factors without a cited paper, each regulates transcription of [this gene product]: NR2F2 [TFe, DoRothEA confidence A]
27. Transcription factors without a cited paper, each represses transcription of [this gene product]: REST [TFactS]
28. Binding partners, no direction known: [this gene product] [HINT, HPRD; PMID 10366597, 12048248]; CCT5 [HPRD, SPIKE; PMID 11580270, 16189514]; COTL1 [HINT, HPRD; PMID 11297527, 11583571]; DMD [HINT, HPRD, SPIKE; PMID 11259305, 1544421, 16189514]; DNASE1 [HPRD, SPIKE; PMID 11707283, 2395459]; FHOD1 [HINT, HPRD; PMID 12665555, 14576350]; FSCN1 [HPRD, InnateDB, SPIKE; PMID 8999969, 16189514]; GC [HINT, HPRD, Lit-BM-17, SPIKE; PMID 12048248, 12554937, 7703225, 12119014]; MYL1 [HPRD, SPIKE; PMID 11707283, 16189514]; MYO7A [HPRD, SPIKE; PMID 12466270, 18160714]; PFN1 [HPRD, SPIKE; PMID 8413665, 16189514]; PTPN1 [DOMINO, SPIKE; PMID 16291744]; SMTN [HPRD, SPIKE; PMID 14523566, 16189514]; SRC [SPIKE, Wang; PMID 16291744]; TAGLN [HPRD, SPIKE; PMID 11053353, 16189514]; TLN1 [HPRD, Wang; PMID 10581178]; TMSB4X [BioGRID, HINT, HPRD; PMID 11812134, 9153421]; TRIM63 [HINT, Lit-BM-17, SPIKE; PMID 18157088, 21764995]; VASP [HINT, HPRD; PMID 10438535, 10882740]; VCL [HPRD, Wang; PMID 7816144]

Intercellular roles and location: ecm, extracellular, intracellular
NetPath pathways: T Cell Receptor (TCR)

Target: ACTA1
Identifier: P68133
Protein name: Actin, alpha skeletal muscle